Type: complex
Organism: Homo sapiens

Curated causal relations that act on it:
MCU (Calcium uniporter protein, mitochondrial) is a component of [this complex].
  Evidence (PMID 32315830; Homo sapiens): MCU is a Ca2+-selective channel that mediates mitochondrial Ca2+ influx. The human channel contains tetrameric pore-forming MCU, regulatory subunits MICU1/2, and EMRE that is required both for channel function and MICU1/2-mediated Ca2+ regulation.

MICU1 (Calcium uptake protein 1, mitochondrial) is a component of [this complex].
  Evidence (PMID 32315830; Homo sapiens): MCU is a Ca2+-selective channel that mediates mitochondrial Ca2+ influx. The human channel contains tetrameric pore-forming MCU, regulatory subunits MICU1/2, and EMRE that is required both for channel function and MICU1/2-mediated Ca2+ regulation.

MICU2 (Calcium uptake protein 2, mitochondrial) is a component of [this complex].
  Evidence (PMID 32315830; Homo sapiens): MCU is a Ca2+-selective channel that mediates mitochondrial Ca2+ influx. The human channel contains tetrameric pore-forming MCU, regulatory subunits MICU1/2, and EMRE that is required both for channel function and MICU1/2-mediated Ca2+ regulation.

SMDT1 (Essential MCU regulator, mitochondrial) is a component of [this complex].
  Evidence (PMID 32315830; Homo sapiens): MCU is a Ca2+-selective channel that mediates mitochondrial Ca2+ influx. The human channel contains tetrameric pore-forming MCU, regulatory subunits MICU1/2, and EMRE that is required both for channel function and MICU1/2-mediated Ca2+ regulation.

Regulated entity: MCU_MICU2_variant
Identifier: SIGNOR-C502
Members: MICU2, MCU, MICU1, SMDT1